Reaction: adenosine 5'-phosphosulfate + ATP = 3'-phosphoadenylyl sulfate + H(+) + ADP
Mass and charge balanced.
Compounds:
- adenosine 5'-phosphosulfate (MNXM1103086; chebi:58243), C10H12N5O10PS, charge -2, SMILES NC1=NC=NC2=C1N=CN2[C@@H]1O[C@H](COP(=O)([O-])OS(=O)(=O)[O-])[C@@H](O)[C@H]1O
- ATP (MNXM3; chebi:30616), C10H12N5O13P3, charge -4, SMILES NC1=NC=NC2=C1N=CN2[C@@H]1O[C@H](COP(=O)([O-])OP(=O)([O-])OP(=O)([O-])[O-])[C@@H](O)[C@H]1O
- 3'-phosphoadenylyl sulfate (MNXM1104555; chebi:58339), C10H11N5O13P2S, charge -4, SMILES NC1=NC=NC2=C1N=CN2[C@@H]1O[C@H](COP(=O)([O-])OS(=O)(=O)[O-])[C@@H](OP(=O)([O-])[O-])[C@H]1O
- H(+) (MNXM1; mnx:PROTON), H, charge 1, SMILES [H+]
- ADP (MNXM40333; chebi:456216), C10H12N5O10P2, charge -3, SMILES NC1=NC=NC2=C1N=CN2[C@@H]1O[C@H](COP(=O)([O-])OP(=O)([O-])[O-])[C@@H](O)[C@H]1O

The same reaction in each source database:
- BiGG: ADP C10H12N5O10P2 + H+ + 3'-Phosphoadenylyl sulfate = Adenosine 5'-phosphosulfate + ATP C10H12N5O13P3
- BiGG: ADP C10H12N5O10P2 + H+ + 3'-Phosphoadenylyl sulfate = ATP C10H12N5O13P3 + Adenosine 5'-phosphosulfate
- KEGG: ATP + Adenylyl sulfate <=> ADP + 3'-Phosphoadenylyl sulfate
- MetaCyc: adenosine 5'-phosphosulfate + ATP => H+ + 3'-phosphoadenylyl-sulfate + ADP
- Rhea: adenosine 5'-phosphosulfate + ATP = 3'-phosphoadenylyl sulfate + ADP + H(+)
- SABIO-RK: ATP + Adenylylsulfate = ADP + 3'-Phosphoadenylyl sulfate
- ModelSEED: ATP + APS = ADP + 3-phosphoadenylylsulfate + H+
- VMH: ATP + 5-adenylyl sulfate(2-) => h + ADP + Phosphoadenosine phosphosulfate

Names: ATP:adenylylsulfate 3'-phosphotransferase, chloroplast; ATP:adenylylsulfate 3'-phosphotransferase, mitochondria; Adenylyl-sulfate kinase; Adenylyl-sulfate kinase, nuclear; ATP:adenylylsulfate 3'-phosphotransferase; 5'-phosphoadenosine sulfate kinase; APS kinase; ATP:adenylyl-sulfate 3'-phosphotransferase; Adenosine-5'phosphosulfate kinase; Adenylylsulfate kinase; R00509; adenosine 5'-phosphosulfate kinase; adenosine phosphosulfate kinase; adenosine phosphosulfokinase; adenosine-5'-phosphosulfate-3'-phosphokinase; adenylyl-sulfate kinase; adenylyl-sulfatekinase; adenylylsulfate kinase (phosphorylating); ADENYLYLSULFKIN-RXN.d; ADENYLYLSULFKIN-RXN.m
EC numbers: 2.7.1.25 (adenylyl-sulfate kinase)
Source identifiers: BiGG AASPh, BiGG AASPm, BiGG ADSK, BiGG ADSKn, KEGG R00509, MetaCyc ADENYLYLSULFKIN-RXN, Rhea 24152, SABIO-RK 237, ModelSEED rxn00361, ModelSEED rxn19075, ModelSEED rxn27688, VMH ADSK
MetaNetX MNXR190488
